Female steroid hormones in cardiomyocyte energy metabolism
Homo sapiens pathway, WikiPathways WP5318
Classified as: classic metabolic pathway; cardiac muscle cell

This pathway depicts the effect of estrogen and progesterone on energy metabolism in cardiomyocytes.

Interactions (the order is not curated; it follows the arrows of the diagram):
1. Progesterone (ESRRA) -> 17OH-progesterone [extracellular region]
2. Progesterone (ESRRA) catalyses 21-hydrolase [extracellular region]
3. Progesterone (ESRRA) binds PGR (ESRRA)
4. 17OH-progesterone [extracellular region] -> 11-deoxycortisol [extracellular region]
5. 11-deoxycortisol [extracellular region] catalyses 11B-HSD1 [extracellular region]
6. 11-deoxycortisol [extracellular region] -> Cortisol [extracellular region]
7. Cortisol [extracellular region] -> [KATP channel]
8. Cortisol [extracellular region] -> Cortisol
9. [KATP channel] -> K+
10. Cortisol -> [KATP channel]
11. Cortisol -> Glucocoticoid receptor (NR3C1)
12. Glucocoticoid receptor (NR3C1) -> Glucocoticoid response elements (NR3C1) [nucleus]
13. Glucocoticoid response elements (NR3C1) [nucleus] -> GLUT4 (SLC2A4)
14. Glucocoticoid response elements (NR3C1) [nucleus] -> GLUT1 (SLC2A4)
15. GLUT4 (SLC2A4) stimulates PI3K
16. PGR (ESRRA) -> [KATP channel]
17. PGR (ESRRA) -> Inhibition of TNF-a
18. PGR (ESRRA) -> Inhibition of IL1-B (IL1B)
19. PGR (ESRRA) -> GATA4 (SLC2A4) [nucleus]
20. PGR (ESRRA) -> MYH6 [nucleus]
21. PGR (ESRRA) -> GLUT4 (SLC2A4)
22. Inhibition of TNF-a -> ROS [mitochondria]
23. Inhibition of IL1-B (IL1B) -> ROS [mitochondria]
24. Estrogen -> ERb (ESRRA)
25. ERb (ESRRA) -> [Inhibition of IL-6]
26. ERb (ESRRA) -> [PI3K/Akt]
27. ERb (ESRRA) -> [ERK1/2]
28. ERb (ESRRA) -> cTNL
29. ERb (ESRRA) -> RyR2 [sarcoplasmic reticulum]
30. ERb (ESRRA) -> Superoxide radical [mitochondria]
31. ERb (ESRRA) -> Inhibition of TNF-a
32. [PI3K/Akt] -> FoxO1
33. [ERK1/2] -> Elk-1
34. [ERK1/2] -> MEF2
35. cTNL stimulates Ca²⁺
36. Ca²⁺ -> Troponin
37. RyR2 [sarcoplasmic reticulum] stimulates Ca²⁺
38. Superoxide radical [mitochondria] catalyses SOD2 [mitochondria]
39. Superoxide radical [mitochondria] -> Hydrogen peroxide [mitochondria]
40. SOD2 [mitochondria] -> [PI3K/Akt]
41. Hydrogen peroxide [mitochondria] catalyses [Catalase] [vesicle]
42. Hydrogen peroxide [mitochondria] => H20 [vesicle]
43. Hydrogen peroxide [mitochondria] -> O2 [vesicle]
44. [Catalase] [vesicle] -> [ERK1/2]
45. PKB (AKT2) stimulates vesicle
46. Tamoxifen [nucleus] stimulates HADHB [nucleus]
47. HADHB [nucleus] drives transcription or translation of HADHB [mitochondria]
48. HADHB [mitochondria] => MTP (MTTP) [mitochondria]
49. MTP (MTTP) [mitochondria] -> Apob-lipoprotein
50. ERRa (ESRRA) stimulates acadm [nucleus]
51. ERRa (ESRRA) stimulates [TCA Cycle]
52. ERRa (ESRRA) stimulates [ATP Export]
53. ERRa (ESRRA) stimulates ATP citrate synthase (ACLY)
54. acadm [nucleus] drives transcription or translation of MCAD (ACADM) [mitochondria]
55. MCAD (ACADM) [mitochondria] binds MCAD (ACADM) [mitochondria]
56. MCAD (ACADM) [mitochondria] stimulates [b-oxidation of long-chain fatty acids] [mitochondria]
57. ATP citrate synthase (ACLY) stimulates [Fatty Acid Synthesis]
58. Estrogen binds ERa (ESR1)
59. ERa (ESR1) stimulates Estrogen response element [nucleus]
60. ERa (ESR1) stimulates [AMPK]
61. Estrogen response element [nucleus] stimulates NOS3 [nucleus]
62. NOS3 [nucleus] drives transcription or translation of eNOS (NOS3)
63. [AMPK] stimulates RAF/KSR family kinases
64. [AMPK] binds LKB1 (STK11)
65. RAF/KSR family kinases -| [MAPK]
66. [MAPK] stimulates Increased risk of carcinogenesis
67. Fructose 1, 6-biphosphate -| LKB1 (STK11)
68. AMPK-stimulated GLUT-4 -| GLUT4 (SLC2A4)
69. Cyclic GMP binds eNOS (NOS3)
70. Estrogen stimulates PGC-1α (PPARGC1B)
71. PGC-1α (PPARGC1B) binds ERRa (ESRRA)
72. ERRa (ESRRA) stimulates [OXPHOS]
73. ERRa (ESRRA) stimulates ppara [nucleus]
74. ERRa (ESRRA) stimulates PGC-1α (PPARGC1B)
75. ppara [nucleus] drives transcription or translation of PPARα (PPARA)
76. PPARα (PPARA) stimulates [Fatty Acid Uptake]
77. PPARα (PPARA) stimulates [Triglyceride Formation and Storage in Lipid Droplets]

Also drawn, without a connecting line: GLUT4 [vesicle]; ERa (ESR1) [nucleus]; Estrogen; CoA [nucleus]; TF [nucleus]; cAMP; ERa (ESR1)

Genes and proteins (26): AKT2, APOB, STK11, ESR1, Troponin, NR3C1, MTTP, cTNL, PPARGC1B, FOXO1, SLC2A4, PPARA, HADHB, RYR2, NOS3, MYH6, Inhibition of TNF-a, TF, ACADM, ACLY, ROS, ESRRA, Elk-1, MEF2, SOD2, IL1B

Metabolites: Cyclic GMP, Tamoxifen, 17OH-progesterone, K+, Ca²⁺, cAMP, Estrogen, Superoxide radical, Hydrogen peroxide, H20, O2, 11-deoxycortisol

Linked pathways: ATP Export; Fatty Acid Synthesis; TCA Cycle; ATP Production; Fatty Acid Uptake; OXPHOS; Triglyceride Formation and Storage in Lipid Droplets; AMPK; KATP channel; PI3K/Akt; MAPK; Inhibition of IL-6; ERK1/2; Catalase; b-oxidation of long-chain fatty acids
Diagram labels: Adrenal Gland; Sarcoplasmic reticulum; Mitochondrion; Peroxisome; Nucleus; Cardiomyocyte
Notes on components:
- TF: Transcription Factors
Literature for components:
- [ATP Export]: PMID 18664618
- Fructose 1, 6-biphosphate: PMID 16709632
- [Fatty Acid Synthesis]: PMID 18664618
- PI3K: PMID 16423895
- [TCA Cycle]: PMID 18664618
- [ATP Production]: PMID 18664618
- PKB (AKT2): PMID 16423895
- [Fatty Acid Uptake]: PMID 34127848
- [OXPHOS]: PMID 18664618
- [Triglyceride Formation and Storage in Lipid Droplets]: PMID 34127848
- Cyclic GMP: PMID 26756635
- Apob-lipoprotein: PMID 28095410
- LKB1 (STK11): PMID 16709632
- Tamoxifen: PMID 22375075
- [AMPK]: PMID 32807225
- MTP (MTTP): PMID 28095410
- PGC-1α (PPARGC1B): PMID 16055512
- ppara: PMID 18664618
- eNOS (NOS3): PMID 26756635
- [MAPK]: PMID 32807225
- PPARα (PPARA): PMID 18664618
- MCAD (ACADM): PMID 18664618
- ATP citrate synthase (ACLY): PMID 18664618
- HADHB: PMID 28095410
- NOS3: PMID 26756635
- AMPK-stimulated GLUT-4: PMID 26756635
- RAF/KSR family kinases: PMID 32807225
- acadm: PMID 18664618
- ERRa (ESRRA): PMID 25624346
- Estrogen: PMID 16055512
- GLUT4: PMID 16423895
- [b-oxidation of long-chain fatty acids]: PMID 18664618
References:
- Zhou Z et al. (2012) Estrogen receptor alpha interacts with mitochondrial protein HADHB and affects beta-oxidation activity. Mol Cell Proteomics. PMID 22375075
- Montaigne D et al. (2021) PPAR control of metabolism and cardiovascular functions. Nat Rev Cardiol. PMID 34127848
- Wang T et al. (2015) Estrogen-related receptor α (ERRα) and ERRγ are essential coordinators of cardiac metabolism and function. Mol Cell Biol. PMID 25624346
- Lee S et al. (2017) Cardiomyocyte Regulation of Systemic Lipid Metabolism by the Apolipoprotein B-Containing Lipoproteins in Drosophila. PLoS Genet. PMID 28095410
- Barros RP et al. (2006) Muscle GLUT4 regulation by estrogen receptors ERbeta and ERalpha. Proc Natl Acad Sci U S A. PMID 16423895
- Daval M et al. (2006) Functions of AMP-activated protein kinase in adipose tissue. J Physiol. PMID 16709632
- Shao D et al. (2015) Glucose Transporters in Cardiac Metabolism and Hypertrophy. Compr Physiol. PMID 26756635
- Yuan J et al. (2020) The MAPK and AMPK signalings: interplay and implication in targeted cancer therapy. J Hematol Oncol. PMID 32807225
- Hsieh YC et al. (2005) PGC-1 upregulation via estrogen receptors: a common mechanism of salutary effects of estrogen and flutamide onheart function after trauma-hemorrhage. Am J Physiol Heart Circ Physiol. PMID 16055512
- Giguère V (2008) Transcriptional control of energy homeostasis by the estrogen-related receptors. Endocr Rev. PMID 18664618